fibrinogen alpha chain
KEGG ortholog K03903
Symbol: FGA

[Pathways]
- IgSF CAM signaling (map04517)
- Integrin signaling (map04518)
- Complement and coagulation cascades (map04610)
- Platelet activation (map04611)
- Neutrophil extracellular trap formation (map04613)
- Coronavirus disease - COVID-19 (map05171)

[Diseases]
- Congenital fibrinogen deficiency (H00222)
- Inherited thrombophilia (H00223)
- Familial amyloidosis (H00845)

[Functional classification]
- KEGG Orthology (KO) > Brite Hierarchies > Protein families: signaling and cellular processes > Exosome
- KEGG Orthology (KO) > Brite Hierarchies > Protein families: signaling and cellular processes > Glycosaminoglycan binding proteins
- Exosome > Exosomal proteins > Exosomal proteins of other body fluids (saliva and urine)
- Glycosaminoglycan binding proteins > Heparan sulfate / Heparin > Extracellular matrix molecules
- Glycosaminoglycan binding proteins > Hyaluronan > Extracellular matrix or blood plasma proteins

[Genes in model organisms]
- Homo sapiens (human): FGA
- Mus musculus (house mouse): Fga
- Rattus norvegicus (rat): Fga
- Danio rerio (zebrafish): fga

[References]
- Rixon MW et al. Characterization of a complementary deoxyribonucleic acid coding for the alpha chain of human fibrinogen. Biochemistry 22:3237-44 (1983) PMID:6688355
- Mosesson MW. Fibrinogen and fibrin structure and functions. J Thromb Haemost 3:1894-904 (2005) doi:10.1111/j.1538-7836.2005.01365.x
- Li JF et al. Fibrinogen Aalpha Thr312Ala polymorphism specifically contributes to chronic thromboembolic pulmonary hypertension by increasing fibrin resistance. PLoS One 8:e69635 (2013) doi:10.1371/journal.pone.0069635
